SynGO synapse annotation of Psen1
Organism: Mus musculus
Type: Gene Ontology causal activity model
Rationale: Figure 2A and B: Frequency of spontaneous mEPSC activity was significantly lower in PS1mut neurons than in PS1 WT neurons and non-transgenic cells. Figure 2D: the number of vesicles released during an EPSC was determined and found to be significantly lower in the case of PS1mut neuron. Amount of RRP vesicles was calculated by dividing the total charge of the transient current component (Figure 3A) after application of hypertonic sucrose by the charge of a single mEPSC measured from the same cell. Figure 3B: Neurons from PS1mut mice showed significantly less releasable vesicles in their RRP compared with neurons from nontransgenic and PS1 wild-type mice. Figure 3C: Vesicular release probability was not different between PS1 mutant, WT and non-transgenic neurons. In summary, these results indicate that PS1 does not affect the vesicular release probability. The decreases in synaptic responses in PS1mut can be attributed to the decrease in RRP in the presynapse. The term 'regulation of synaptic vesicle cycle' was used due to a lack of evidence on the mechanism by which PSEN1 mutation causes a reduction in RRP and number of vesicles that are released during an EPSC.. Experimental description: The parent PS1 transgenic mice (wild-type human PS1 and human mutant PS1[A246E]) were generated by microinjection of mini-gene constructs containing PS1 cDNA in a mouse Thy1 gene cassette into prenuclear embryos as described in Moechars et al (1999).
Gene products: Psen1

Annotated activities:
1. activity of Psen1 [PMID 17088253]
   part of: regulation of synaptic vesicle cycle (occurs in hippocampal formation) [PMID 17088253]